Curated chemical-gene interactions, Comparative Toxicogenomics Database (part 3 of 4)
Organism: Rattus norvegicus

- 2-(2-amino-3-methoxyphenyl)-4H-1-benzopyran-4-one affects the reaction [[gastrodin co-treated with rhyncophylline] inhibits the reaction [the compound results in increased apoptotic process]], in PC12 Cells (PMID 33645131)
- 2-(4-morpholinyl)-8-phenyl-4H-1-benzopyran-4-one affects the reaction [[gastrodin co-treated with rhyncophylline] inhibits the reaction [the compound results in increased apoptotic process]], in PC12 Cells (PMID 33645131)
- 3-(4-dimethylaminobenzylidene)-1,3-dihydroindol-2-one inhibits the reaction [the compound results in increased apoptotic process], in Cerebellum, Neurons (PMID 23062100)
- 3-(4-dimethylaminobenzylidene)-1,3-dihydroindol-2-one inhibits the reaction [the compound results in increased apoptotic process], in PC12 Cells (PMID 23062100)
- ACHE protein affects the reaction [the compound results in increased apoptotic process], in PC12 Cells (PMID 23201480)
- Copper Sulfate inhibits the reaction [the compound results in increased apoptotic process], in Corpus Striatum (PMID 33127410)
- Copper Sulfate inhibits the reaction [the compound results in increased apoptotic process], in Mesencephalon (PMID 33127410)
- [gastrodin co-treated with rhyncophylline] inhibits the reaction [the compound results in increased apoptotic process], in PC12 Cells (PMID 33645131)
- Glyburide inhibits the reaction [the compound results in increased apoptotic process], in PC12 Cells (PMID 16310184)
- Guanosine inhibits the reaction [the compound results in increased apoptotic process], in PC12 Cells (PMID 25174304)
- HOMER1 mutant form inhibits the reaction [ML 9 inhibits the reaction [the compound results in increased apoptotic process]], in PC12 Cells (PMID 24358303)
- HOMER1 mutant form inhibits the reaction [MRS 1845 inhibits the reaction [the compound results in increased apoptotic process]], in PC12 Cells (PMID 24358303)
- huperzine A inhibits the reaction [the compound results in increased apoptotic process], in PC12 Cells (PMID 23201480)
- Lithium Chloride affects the reaction [[gastrodin co-treated with rhyncophylline] inhibits the reaction [the compound results in increased apoptotic process]], in PC12 Cells (PMID 33645131)
- [Mercaptopurine co-treated with GW 1929] inhibits the reaction [the compound results in increased apoptotic process], in PC12 Cells (PMID 27435855)
- Mercaptopurine inhibits the reaction [the compound results in increased apoptotic process], in PC12 Cells (PMID 27435855)
- MIR141 mRNA promotes the reaction [the compound results in increased apoptotic process], in PC12 Cells (PMID 33204711)
- ML 9 inhibits the reaction [the compound results in increased apoptotic process], in PC12 Cells (PMID 24358303)
- MRS 1845 inhibits the reaction [the compound results in increased apoptotic process], in PC12 Cells (PMID 24358303)
- rhodioloside inhibits the reaction [the compound results in increased apoptotic process], in PC12 Cells (PMID 28465020)
- Rifampin inhibits the reaction [the compound results in increased apoptotic process], in PC12 Cells (PMID 17280646)
- SIRT1 protein inhibits the reaction [the compound results in increased apoptotic process], in PC12 Cells (PMID 33204711)
- STIM1 mutant form inhibits the reaction [the compound results in increased apoptotic process], in PC12 Cells (PMID 24358303)
- the compound results in increased astrocyte activation, in Pars Compacta (PMID 18700057)
- the compound results in increased astrocyte activation, in Mesencephalon, Cells, Cultured (PMID 18700057)
- 5-hydroxydecanoic acid inhibits the reaction [Diazoxide inhibits the reaction [the compound results in increased astrocyte activation]], in Mesencephalon, Cells, Cultured (PMID 18700057)
- 5-hydroxydecanoic acid inhibits the reaction [N-(1-methylethyl)-1,1,2-trimethylpropylamine inhibits the reaction [the compound results in increased astrocyte activation]], in Mesencephalon, Cells, Cultured (PMID 18700057)
- Diazoxide inhibits the reaction [the compound results in increased astrocyte activation], in Pars Compacta (PMID 18700057)
- Diazoxide inhibits the reaction [the compound results in increased astrocyte activation], in Mesencephalon, Cells, Cultured (PMID 18700057)
- N-(1-methylethyl)-1,1,2-trimethylpropylamine inhibits the reaction [the compound results in increased astrocyte activation], in Pars Compacta (PMID 18700057)
- N-(1-methylethyl)-1,1,2-trimethylpropylamine inhibits the reaction [the compound results in increased astrocyte activation], in Mesencephalon, Cells, Cultured (PMID 18700057)
- the compound results in decreased ATP biosynthetic process, in PC12 Cells (PMID 24358303)
- the compound results in decreased ATP biosynthetic process, in Corpus Striatum, Mitochondria (PMID 28442376)
- Copper Sulfate affects the reaction [the compound results in decreased ATP biosynthetic process], in Corpus Striatum, Mitochondria (PMID 28442376)
- ML 9 inhibits the reaction [the compound results in decreased ATP biosynthetic process], in PC12 Cells (PMID 24358303)
- MRS 1845 inhibits the reaction [the compound results in decreased ATP biosynthetic process], in PC12 Cells (PMID 24358303)
- STIM1 mutant form inhibits the reaction [the compound results in decreased ATP biosynthetic process], in PC12 Cells (PMID 24358303)
- the compound results in increased ATP metabolic process, in Dopaminergic Neurons, Cell Line (PMID 28801915)
- the compound results in increased autophagosome assembly, in PC12 Cells (PMID 33737050)
- the compound results in decreased axon extension, in Mesencephalon, Neurons, Cells, Cultured (PMID 22192054)
- GDNF protein affects the reaction [harpagoside inhibits the reaction [the compound results in decreased axon extension]], in Mesencephalon, Neurons, Cells, Cultured (PMID 22192054)
- harpagoside inhibits the reaction [the compound results in decreased axon extension], in Mesencephalon, Neurons, Cells, Cultured (PMID 22192054)
- the compound affects calcium ion homeostasis, in PC12 Cells (PMID 27053303)
- benserazide, levodopa drug combination inhibits the reaction [the compound affects calcium ion homeostasis], in PC12 Cells (PMID 27053303)
- peoniflorin inhibits the reaction [the compound affects calcium ion homeostasis], in PC12 Cells (PMID 27053303)
- the compound results in decreased cell-cell adhesion, in PC12 Cells (PMID 33737050)
- 1,3-dihydroxy-4,4,5,5-tetramethyl-2-(4-carboxyphenyl)tetrahydroimidazole inhibits the reaction [the compound results in increased cell death], in PC12 Cells (PMID 16310184, 19135049)
- [the compound co-treated with Glucose deficiency] results in increased cell death, in PC12 Cells (PMID 15659124)
- the compound results in increased cell death, in PC12 Cells (PMID 14649725, 18602972, 19135049)
- the compound results in increased cell death, in Hepatocytes, Cells, Cultured (PMID 3487318)
- the compound results in increased cell death, in Mesencephalon, Neurons, Cells, Cultured (PMID 11080177)
- the compound results in increased cell death, in Embryonic Structures, Neurons, Cells, Cultured (PMID 12686375)
- the compound results in increased cell death, in Embryo, Mammalian, Mesencephalon, Dopaminergic Neurons, Cells, Cultured (PMID 26687234)
- the compound results in increased cell death, in Dopaminergic Neurons, Cell Line (PMID 27277809)
- the compound results in increased cell death, in Mesencephalon, Dopaminergic Neurons, Cells, Cultured (PMID 7882977)
- 2-(4-morpholinyl)-8-phenyl-4H-1-benzopyran-4-one inhibits the reaction [sodium bisulfide inhibits the reaction [the compound results in increased cell death]], in PC12 Cells (PMID 21800153)
- 6-hydroxy-2,5,7,8-tetramethylchroman-2-carboxylic acid inhibits the reaction [the compound results in increased cell death], in PC12 Cells (PMID 19135049)
- Acetylcysteine inhibits the reaction [the compound results in increased cell death], in PC12 Cells (PMID 16310184, 19135049)
- Amitriptyline inhibits the reaction [the compound results in increased cell death], in PC12 Cells (PMID 19135049)
- Ascorbic Acid inhibits the reaction [the compound results in decreased cell death], in PC12 Cells (PMID 14649725)
- benserazide, levodopa drug combination inhibits the reaction [the compound results in increased cell death], in PC12 Cells (PMID 27053303)
- [Buthionine Sulfoximine co-treated with the compound] results in increased cell death, in Substantia Nigra (PMID 8724674)
- CAT inhibits the reaction [the compound results in decreased cell death], in PC12 Cells (PMID 14649725)
- citraconic acid inhibits the reaction [the compound results in increased cell death], in Dopaminergic Neurons, Cell Line (PMID 27277809)
- Dimethyl Fumarate inhibits the reaction [the compound results in increased cell death], in Dopaminergic Neurons, Cell Line (PMID 27277809)
- Fluoxetine promotes the reaction [the compound results in increased cell death], in PC12 Cells (PMID 19135049)
- Glucose inhibits the reaction [[the compound co-treated with Glucose deficiency] results in increased cell death], in PC12 Cells (PMID 15659124)
- Glyburide inhibits the reaction [Pinacidil inhibits the reaction [the compound results in increased cell death]], in PC12 Cells (PMID 21800153)
- Glyburide inhibits the reaction [sodium bisulfide inhibits the reaction [the compound results in increased cell death]], in PC12 Cells (PMID 21800153)
- [mancozeb co-treated with the compound] results in increased cell death, in PC12 Cells (PMID 23744253)
- [Maneb co-treated with the compound] results in increased cell death, in PC12 Cells (PMID 23744253)
- manganese(III)-tetrakis(4-benzoic acid)porphyrin inhibits the reaction [the compound results in increased cell death], in PC12 Cells (PMID 16310184, 19135049)
- Melatonin inhibits the reaction [[the compound co-treated with Glucose deficiency] results in increased cell death], in PC12 Cells (PMID 15659124)
- Misoprostol inhibits the reaction [the compound results in increased cell death], in PC12 Cells (PMID 18602972)
- peoniflorin inhibits the reaction [the compound results in increased cell death], in PC12 Cells (PMID 27053303)
- Phenelzine inhibits the reaction [the compound results in decreased cell death], in PC12 Cells (PMID 14649725)
- Pinacidil inhibits the reaction [the compound results in increased cell death], in PC12 Cells (PMID 21800153)
- Pinacidil promotes the reaction [sodium bisulfide inhibits the reaction [the compound results in increased cell death]], in PC12 Cells (PMID 21800153)
- Riluzole inhibits the reaction [the compound results in increased cell death], in Mesencephalon, Neurons, Cells, Cultured (PMID 11080177)
- Rutin inhibits the reaction [the compound results in decreased cell death], in PC12 Cells (PMID 14649725)
- Selegiline inhibits the reaction [the compound results in decreased cell death], in PC12 Cells (PMID 14649725)
- SN50 peptide inhibits the reaction [[mancozeb co-treated with the compound] results in increased cell death], in PC12 Cells (PMID 23744253)
- SN50 peptide inhibits the reaction [[Maneb co-treated with the compound] results in increased cell death], in PC12 Cells (PMID 23744253)
- sodium bisulfide inhibits the reaction [the compound results in increased cell death], in PC12 Cells (PMID 21800153)
- sodium bisulfide promotes the reaction [Pinacidil inhibits the reaction [the compound results in increased cell death]], in PC12 Cells (PMID 21800153)
- Tolbutamide inhibits the reaction [the compound results in increased cell death], in PC12 Cells (PMID 16310184)
- Tranylcypromine inhibits the reaction [the compound results in increased cell death], in PC12 Cells (PMID 19135049)
- zinc protoporphyrin inhibits the reaction [citraconic acid inhibits the reaction [the compound results in increased cell death]], in Dopaminergic Neurons, Cell Line (PMID 27277809)
- zinc protoporphyrin inhibits the reaction [Dimethyl Fumarate inhibits the reaction [the compound results in increased cell death]], in Dopaminergic Neurons, Cell Line (PMID 27277809)
- the compound results in decreased cell growth, in PC12 Cells (PMID 27157538, 29631008)
- CNNM2 protein inhibits the reaction [the compound results in decreased cell growth], in PC12 Cells (PMID 27157538)
- NIPA1 protein inhibits the reaction [the compound results in decreased cell growth], in PC12 Cells (PMID 27157538)
- SLC41A2 protein inhibits the reaction [the compound results in decreased cell growth], in PC12 Cells (PMID 27157538)
- the compound results in decreased cell population proliferation, in PC12 Cells (PMID 21081844, 23201480, 23272707)
- the compound results in decreased cell population proliferation, in Mesencephalon, Neurons, Cell Line, Transformed (PMID 23441691)
- the compound results in increased cell population proliferation, in Pars Compacta, Microglia (PMID 18700057)
- ACHE protein affects the reaction [the compound results in decreased cell population proliferation], in PC12 Cells (PMID 23201480)
- Caffeine inhibits the reaction [the compound results in decreased cell population proliferation], in PC12 Cells (PMID 21081844)
- Caffeine promotes the reaction [the compound results in decreased cell population proliferation], in PC12 Cells (PMID 21081844)
- Decitabine promotes the reaction [the compound results in decreased cell population proliferation], in Mesencephalon, Neurons, Cell Line, Transformed (PMID 23441691)
- Diazoxide inhibits the reaction [the compound results in increased cell population proliferation], in Pars Compacta, Microglia (PMID 18700057)
- GW 1929 inhibits the reaction [the compound results in decreased cell population proliferation], in PC12 Cells (PMID 27435855)
- HOMER1 mutant form inhibits the reaction [ML 9 inhibits the reaction [the compound results in decreased cell population proliferation]], in PC12 Cells (PMID 24358303)
- HOMER1 mutant form inhibits the reaction [MRS 1845 inhibits the reaction [the compound results in decreased cell population proliferation]], in PC12 Cells (PMID 24358303)
- huperzine A inhibits the reaction [the compound results in decreased cell population proliferation], in PC12 Cells (PMID 23201480)
- [mancozeb co-treated with the compound] results in decreased cell population proliferation, in PC12 Cells (PMID 23744253)
- mancozeb promotes the reaction [the compound results in decreased cell population proliferation], in PC12 Cells (PMID 24764117)
- [Maneb co-treated with the compound] results in decreased cell population proliferation, in PC12 Cells (PMID 23744253)
- Maneb promotes the reaction [the compound results in decreased cell population proliferation], in PC12 Cells (PMID 24764117)
- [Mercaptopurine co-treated with GW 1929] inhibits the reaction [the compound results in decreased cell population proliferation], in PC12 Cells (PMID 27435855)
- Mercaptopurine inhibits the reaction [the compound results in decreased cell population proliferation], in PC12 Cells (PMID 27435855)
- ML 9 inhibits the reaction [the compound results in decreased cell population proliferation], in PC12 Cells (PMID 24358303)
- MRS 1845 inhibits the reaction [the compound results in decreased cell population proliferation], in PC12 Cells (PMID 24358303)
- N-(1-methylethyl)-1,1,2-trimethylpropylamine inhibits the reaction [the compound results in increased cell population proliferation], in Pars Compacta, Microglia (PMID 18700057)
- Oligopeptides inhibits the reaction [the compound results in decreased cell population proliferation], in PC12 Cells (PMID 25868679)
- SN50 peptide inhibits the reaction [[mancozeb co-treated with the compound] results in decreased cell population proliferation], in PC12 Cells (PMID 23744253)
- SN50 peptide inhibits the reaction [[Maneb co-treated with the compound] results in decreased cell population proliferation], in PC12 Cells (PMID 23744253)
- STIM1 mutant form inhibits the reaction [the compound results in decreased cell population proliferation], in PC12 Cells (PMID 24358303)
- the compound results in decreased cellular metabolic process, in PC12 Cells, Neurons (PMID 31430510)
- the compound results in decreased cellular metabolic process, in PC12 Cells (PMID 33204711, 33359019, 33737050)
- Deferoxamine inhibits the reaction [the compound results in decreased cellular metabolic process], in PC12 Cells (PMID 33737050)
- ferrostatin-1 inhibits the reaction [the compound results in decreased cellular metabolic process], in PC12 Cells (PMID 33737050)
- NADP inhibits the reaction [TIGAR protein affects the reaction [the compound results in decreased cellular metabolic process]], in PC12 Cells (PMID 33359019)
- [necrostatin-1 co-treated with 3-methyladenine] inhibits the reaction [the compound results in decreased cellular metabolic process], in PC12 Cells (PMID 33737050)
- oridonin inhibits the reaction [the compound results in decreased cellular metabolic process], in PC12 Cells, Neurons (PMID 31430510)
- pifithrin inhibits the reaction [the compound results in decreased cellular metabolic process], in PC12 Cells (PMID 33737050)
- TIGAR protein affects the reaction [the compound results in decreased cellular metabolic process], in PC12 Cells (PMID 33359019)
- TIGAR protein inhibits the reaction [the compound results in decreased cellular metabolic process], in PC12 Cells (PMID 33359019)
- the compound results in increased cellular response to DNA damage stimulus, in Substantia Nigra (PMID 18037221)
- the compound results in increased cellular response to DNA damage stimulus, in PC12 Cells, Neurons (PMID 31430510)
- oridonin inhibits the reaction [the compound results in increased cellular response to DNA damage stimulus], in PC12 Cells, Neurons (PMID 31430510)
- the compound results in increased cellular senescence, in PC12 Cells (PMID 33737050)
- [the compound results in increased cellular senescence] which results in increased activity of GLB1 protein, in PC12 Cells (PMID 33737050)
- ferrostatin-1 inhibits the reaction [the compound results in increased cellular senescence], in PC12 Cells (PMID 33737050)
- ferrostatin-1 inhibits the reaction [[the compound results in increased cellular senescence] which results in increased activity of GLB1 protein], in PC12 Cells (PMID 33737050)
- pifithrin inhibits the reaction [the compound results in increased cellular senescence], in PC12 Cells (PMID 33737050)
- pifithrin inhibits the reaction [[the compound results in increased cellular senescence] which results in increased activity of GLB1 protein], in PC12 Cells (PMID 33737050)
- the compound results in decreased choline transport, in Brain, Microvessels, Endothelial Cells, Cell Line (PMID 11406107)
- [the compound results in decreased choline transport] which results in decreased uptake of Choline, in Brain, Microvessels, Endothelial Cells, Cell Line (PMID 11406107)
- [the compound results in increased ferroptosis] which affects chromatin organization, in PC12 Cells (PMID 33737050)
- the compound results in decreased cytochrome-c oxidase activity, in Corpus Striatum, Mitochondria (PMID 28442376)
- Copper Sulfate inhibits the reaction [the compound results in decreased cytochrome-c oxidase activity], in Corpus Striatum, Mitochondria (PMID 28442376)
- the compound results in decreased dopamine biosynthetic process, in PC12 Cells, Neurons (PMID 31430510)
- oridonin inhibits the reaction [the compound results in decreased dopamine biosynthetic process], in PC12 Cells, Neurons (PMID 31430510)
- the compound affects endoplasmic reticulum calcium ion homeostasis, in PC12 Cells (PMID 24358303)
- ML 9 inhibits the reaction [the compound affects endoplasmic reticulum calcium ion homeostasis], in PC12 Cells (PMID 24358303)
- MRS 1845 inhibits the reaction [the compound affects endoplasmic reticulum calcium ion homeostasis], in PC12 Cells (PMID 24358303)
- STIM1 mutant form inhibits the reaction [the compound affects endoplasmic reticulum calcium ion homeostasis], in PC12 Cells (PMID 24358303)
- the compound results in increased ferroptosis, in PC12 Cells (PMID 33737050)
- [the compound results in increased ferroptosis] which affects mitochondrion organization, in PC12 Cells, Mitochondria (PMID 33737050)
- the compound results in decreased glutathione biosynthetic process, in PC12 Cells, Neurons (PMID 31430510)
- oridonin inhibits the reaction [the compound results in decreased glutathione biosynthetic process], in PC12 Cells, Neurons (PMID 31430510)
- the compound affects glutathione metabolic process, in PC12 Cells (PMID 33737050)
- [the compound affects glutathione metabolic process] which results in decreased abundance of Glutathione, in PC12 Cells (PMID 33737050)
- [puerarin co-treated with the compound] affects glutathione metabolic process, in PC12 Cells (PMID 32763437)
- [[puerarin co-treated with the compound] affects glutathione metabolic process] which affects the abundance of Glutathione, in PC12 Cells (PMID 32763437)
- the compound results in decreased glutathione peroxidase activity, in PC12 Cells, Neurons (PMID 31430510)
- oridonin inhibits the reaction [the compound results in decreased glutathione peroxidase activity], in PC12 Cells, Neurons (PMID 31430510)
- the compound results in increased lactate biosynthetic process, in Dopaminergic Neurons, Cell Line, Mitochondria (PMID 28801915)
- the compound results in increased lactic acid secretion, in Dopaminergic Neurons, Cell Line (PMID 28801915)
- the compound affects lipid catabolic process, in PC12 Cells (PMID 32763437, 33645131, 33737050)
- [the compound affects lipid catabolic process] which results in increased abundance of Lipid Peroxides, in PC12 Cells (PMID 32763437, 33737050)
- [the compound affects lipid catabolic process] which results in increased abundance of Malondialdehyde, in PC12 Cells (PMID 33737050)
- [gastrodin co-treated with rhyncophylline] affects the reaction [the compound affects lipid catabolic process], in PC12 Cells (PMID 33645131)
- puerarin inhibits the reaction [[the compound affects lipid catabolic process] which results in increased abundance of Lipid Peroxides], in PC12 Cells (PMID 32763437)
- the compound results in decreased locomotory behavior (PMID 22192054)
- harpagoside inhibits the reaction [the compound results in decreased locomotory behavior] (PMID 22192054)
- the compound affects lysosome organization, in PC12 Cells (PMID 33359019)
- NADP inhibits the reaction [TIGAR protein affects the reaction [the compound affects lysosome organization]], in PC12 Cells (PMID 33359019)
- TIGAR protein affects the reaction [the compound affects lysosome organization], in PC12 Cells (PMID 33359019)
- TIGAR protein inhibits the reaction [the compound affects lysosome organization], in PC12 Cells (PMID 33359019)
- [the compound co-treated with Tetrodotoxin] results in increased membrane hyperpolarization, in Substantia Nigra, Pars Compacta, Dopaminergic Neurons (PMID 25193392)
- the compound results in increased membrane hyperpolarization, in Substantia Nigra, Pars Compacta, Dopaminergic Neurons (PMID 25193392)
- the compound results in increased microglial cell proliferation, in Substantia Nigra (PMID 31351185)
- IL17A protein promotes the reaction [the compound results in increased microglial cell proliferation], in Substantia Nigra (PMID 31351185)
- the compound results in decreased mitochondrion organization, in PC12 Cells (PMID 22558453)
- the compound results in decreased mitochondrion organization, in Mesencephalon, Dopaminergic Neurons (PMID 21615675)
- SNCA protein affects the reaction [the compound results in decreased mitochondrion organization], in PC12 Cells (PMID 22558453)
- the compound affects mitotic cell cycle, in PC12 Cells (PMID 27053303)
- benserazide, levodopa drug combination inhibits the reaction [the compound affects mitotic cell cycle], in PC12 Cells (PMID 27053303)
- peoniflorin inhibits the reaction [the compound affects mitotic cell cycle], in PC12 Cells (PMID 27053303)
- the compound affects musculoskeletal movement, in Body Regions (PMID 31351185)
- IL17A protein promotes the reaction [the compound affects musculoskeletal movement], in Body Regions (PMID 31351185)
- the compound results in decreased NADH dehydrogenase (ubiquinone) activity, in Corpus Striatum, Mitochondria (PMID 28442376)
- the compound results in decreased NADH dehydrogenase (ubiquinone) activity, in PC12 Cells (PMID 10961998)
- Copper Sulfate inhibits the reaction [the compound results in decreased NADH dehydrogenase (ubiquinone) activity], in Corpus Striatum, Mitochondria (PMID 28442376)
- the compound results in increased negative regulation of cell population proliferation, in PC12 Cells (PMID 28082123, 30712312)
- the compound results in increased negative regulation of cell population proliferation, in Dopaminergic Neurons, Cell Line (PMID 29471019)
- the compound results in increased negative regulation of cell population proliferation, in Mesencephalon, Neurons, Cells, Cultured (PMID 28939911)
- the compound results in increased negative regulation of cell population proliferation, in Neuroglia, Cell Line, Tumor (PMID 31376345)
- 2-(4-morpholinyl)-8-phenyl-4H-1-benzopyran-4-one inhibits the reaction [Nicotine inhibits the reaction [the compound results in increased negative regulation of cell population proliferation]], in PC12 Cells (PMID 28082123)
- CIB1 protein inhibits the reaction [the compound results in increased negative regulation of cell population proliferation], in Mesencephalon, Neurons, Cells, Cultured (PMID 28939911)
- gedunin inhibits the reaction [the compound results in increased negative regulation of cell population proliferation], in Dopaminergic Neurons, Cell Line (PMID 29471019)
- KANK2 protein inhibits the reaction [the compound results in increased negative regulation of cell population proliferation], in Neuroglia, Cell Line, Tumor (PMID 31376345)
- methyllycaconitine inhibits the reaction [Nicotine inhibits the reaction [the compound results in increased negative regulation of cell population proliferation]], in PC12 Cells (PMID 28082123)
- Nicotine inhibits the reaction [the compound results in increased negative regulation of cell population proliferation], in PC12 Cells (PMID 28082123)
- PTGES3 promotes the reaction [the compound results in increased negative regulation of cell population proliferation], in Dopaminergic Neurons, Cell Line (PMID 29471019)
- the compound results in increased negative regulation of cell size, in Dopaminergic Neurons, Cell Line (PMID 28801915)
- the compound affects negative regulation of mitotic cell cycle, in PC12 Cells (PMID 27435855)
- the compound results in increased negative regulation of mitotic cell cycle, in Dopaminergic Neurons, Cell Line, Tumor (PMID 18538940)
- the compound results in increased negative regulation of mitotic cell cycle, in PC12 Cells (PMID 33645131)
- 2-(2-amino-3-methoxyphenyl)-4H-1-benzopyran-4-one affects the reaction [[gastrodin co-treated with rhyncophylline] inhibits the reaction [the compound results in increased negative regulation of mitotic cell cycle]], in PC12 Cells (PMID 33645131)
- 2-(4-morpholinyl)-8-phenyl-4H-1-benzopyran-4-one affects the reaction [[gastrodin co-treated with rhyncophylline] inhibits the reaction [the compound results in increased negative regulation of mitotic cell cycle]], in PC12 Cells (PMID 33645131)
- [gastrodin co-treated with rhyncophylline] inhibits the reaction [the compound results in increased negative regulation of mitotic cell cycle], in PC12 Cells (PMID 33645131)

Compound: 1-Methyl-4-phenylpyridinium (MeSH D015655)
